Reaction: Protein N-phosphohistidine + D-Glucosamine <-> Protein histidine + D-Glucosamine 6-phosphate (SABIO-RK)